Equation: (R)-4'-phosphopantetheine + ATP + H(+) = 3'-dephospho-CoA + diphosphate
Left side:
- (R)-4'-phosphopantetheine [D-pantetheine 4'-phosphate(2−)]: CHEBI:61723; formula C11H21N2O7PS, charge -2; SMILES CC(C)(COP(=O)([O-])[O-])[C@@H](O)C(=O)NCCC(=O)NCCS
- ATP [ATP(4−)]: CHEBI:30616; formula C10H12N5O13P3, charge -4; SMILES Nc1ncnc2c1ncn2[C@@H]1O[C@H](COP(=O)([O-])OP(=O)([O-])OP(=O)([O-])[O-])[C@@H](O)[C@H]1O
- H(+) [hydron]: CHEBI:15378; formula H, charge 1; SMILES [H+]
Right side:
- 3'-dephospho-CoA [3'-dephospho-CoA(2−)]: CHEBI:57328; formula C21H33N7O13P2S, charge -2; SMILES CC(C)(COP(=O)([O-])OP(=O)([O-])OC[C@H]1O[C@@H](n2cnc3c(N)ncnc32)[C@H](O)[C@@H]1O)[C@@H](O)C(=O)NCCC(=O)NCCS
- diphosphate [diphosphate(3−)]: CHEBI:33019; formula HO7P2, charge -3; SMILES O=P([O-])([O-])OP(=O)([O-])O
Reaction SMILES (left to right): CC(C)(COP(=O)([O-])[O-])[C@@H](O)C(=O)NCCC(=O)NCCS.NC1=NC=NC2=C1N=CN2[C@@H]1O[C@H](COP(=O)([O-])OP(=O)([O-])OP(=O)([O-])[O-])[C@@H](O)[C@H]1O.[H+]>>CC(C)(COP(=O)([O-])OP(=O)([O-])OC[C@H]1O[C@@H](N2C=NC3=C2N=CN=C3N)[C@H](O)[C@@H]1O)[C@@H](O)C(=O)NCCC(=O)NCCS.O=P([O-])([O-])OP(=O)([O-])O
Status: approved, chemically balanced.

- Limosilactobacillus fermentum (strain NBRC 3956 / LMG 18251) (Lactobacillus fermentum): coaD (B2GBB0; by sequence model)
- Limosilactobacillus reuteri (strain DSM 20016) (Lactobacillus reuteri): coaD (A5VJ82; by sequence model)
- Limosilactobacillus reuteri subsp. reuteri (strain JCM 1112) (Lactobacillus reuteri): coaD (B2G6Q2; by sequence model)
- Listeria innocua serovar 6a (strain ATCC BAA-680 / CLIP 11262): coaD (Q929W5; by sequence model)
- Listeria monocytogenes serotype 4a (strain HCC23): coaD (B8DH77; by sequence model)
- Listeria monocytogenes serotype 4b (strain CLIP80459): coaD (C1KX05; by sequence model)
- Listeria monocytogenes serotype 4b (strain F2365): coaD (Q71XW2; by sequence model)
- Listeria monocytogenes serovar 1/2a (strain ATCC BAA-679 / EGD-e): coaD (Q8Y5K7; by sequence model)
- Listeria welshimeri serovar 6b (strain ATCC 35897 / DSM 20650 / CCUG 15529 / CIP 8149 / NCTC 11857 / SLCC 5334 / V8): coaD (A0AKF8; by sequence model)
- Lysinibacillus sphaericus (strain C3-41): coaD (B1HPW8; by sequence model)
- Macrococcoides caseolyticum (strain JCSC5402) (Macrococcus caseolyticus): coaD (B9EB42; by sequence model)
- Malacoplasma penetrans (strain HF-2) (Mycoplasma penetrans): coaD (Q8EUG2; by sequence model)
- Mannheimia succiniciproducens (strain KCTC 0769BP / MBEL55E): coaD (Q65R52; by sequence model)
- Maridesulfovibrio salexigens (strain ATCC 14822 / DSM 2638 / NCIMB 8403 / VKM B-1763) (Desulfovibrio salexigens): coaD (C6BXG1; by sequence model)
- Marinobacter nauticus (strain ATCC 700491 / DSM 11845 / VT8) (Marinobacter aquaeolei): coaD (A1U6M5; by sequence model)
- Mesorhizobium japonicum (strain LMG 29417 / CECT 9101 / MAFF 303099) (Mesorhizobium loti (strain MAFF 303099)): coaD (Q98M51; by sequence model)
- Methanocaldococcus jannaschii (strain ATCC 43067 / DSM 2661 / JAL-1 / JCM 10045 / NBRC 100440) (Methanococcus jannaschii): coaD (Q58436; by sequence model)
- Methanopyrus kandleri (strain AV19 / DSM 6324 / JCM 9639 / NBRC 100938): coaD (Q8TGY4; by sequence model)
- Methanosarcina acetivorans (strain ATCC 35395 / DSM 2834 / JCM 12185 / C2A): coaD (Q8TK70; by sequence model)
- Methanosarcina barkeri (strain Fusaro / DSM 804): coaD (Q46A30; by sequence model)
- Methanosarcina mazei (strain ATCC BAA-159 / DSM 3647 / Goe1 / Go1 / JCM 11833 / OCM 88) (Methanosarcina frisia): coaD (Q8PZN4; by sequence model)
- Methanothermobacter thermautotrophicus (strain ATCC 29096 / DSM 1053 / JCM 10044 / NBRC 100330 / Delta H) (Methanobacterium thermoautotrophicum): coaD (O27918; by sequence model)
- Methylacidiphilum infernorum (isolate V4) (Methylokorus infernorum (strain V4)): coaD (B3DYW1; by sequence model)
- Methylobacillus flagellatus (strain ATCC 51484 / DSM 6875 / VKM B-1610 / KT): coaD (Q1H3D2; by sequence model)
- Methylobacterium nodulans (strain LMG 21967 / CNCM I-2342 / ORS 2060): coaD (B8IK26; by sequence model)
- Methylobacterium radiotolerans (strain ATCC 27329 / DSM 1819 / JCM 2831 / NBRC 15690 / NCIMB 10815 / 0-1): coaD (B1LVR4; by sequence model)
- Methylobacterium sp. (strain 4-46): coaD (B0UP59; by sequence model)
- Methylocella silvestris (strain DSM 15510 / CIP 108128 / LMG 27833 / NCIMB 13906 / BL2): coaD (B8EIU8; by sequence model)
- Methylococcus capsulatus (strain ATCC 33009 / NCIMB 11132 / Bath): coaD (Q60CN9; by sequence model)
- Micrococcus luteus (strain ATCC 4698 / DSM 20030 / JCM 1464 / CCM 169 / CCUG 5858 / IAM 1056 / NBRC 3333 / NCIMB 9278 / NCTC 2665 / VKM Ac-2230) (Micrococcus lysodeikticus): coaD (C5CAE0; by sequence model)
- Microcystis aeruginosa (strain NIES-843 / IAM M-2473): coaD (B0JPJ2; by sequence model)
- Moorella thermoacetica (strain ATCC 39073 / JCM 9320): coaD (Q2RHB8; by sequence model)
- Mycobacterium avium (strain 104): coaD (A0QJ93; by sequence model)
- Mycobacterium bovis (strain ATCC BAA-935 / AF2122/97): coaD (P0A531; by sequence model)
- Mycobacterium bovis (strain BCG / Pasteur 1173P2): coaD (A1KMV9; by sequence model)
- Mycobacterium bovis (strain BCG / Tokyo 172 / ATCC 35737 / TMC 1019): coaD (C1AG80; by sequence model)
- Mycobacterium leprae (strain TN): coaD (O69466; by sequence model)
- Mycobacterium marinum (strain ATCC BAA-535 / M): coaD (B2HIK6; by sequence model)
- Mycobacterium sp. (strain JLS): coaD (A3PXT6; by sequence model)
- Mycobacterium sp. (strain KMS): coaD (A1UED2; by sequence model)
- Mycobacterium tuberculosis (strain ATCC 25177 / H37Ra): coaD (A5U6X4; by sequence model)
- Mycobacterium tuberculosis (strain CDC 1551 / Oshkosh): coaD (P9WPA4; by sequence model)
- Mycobacterium ulcerans (strain Agy99): coaD (A0PQ17; by sequence model)
- Mycobacteroides abscessus (strain ATCC 19977 / DSM 44196 / CCUG 20993 / CIP 104536 / JCM 13569 / NCTC 13031 / TMC 1543 / L948) (Mycobacterium abscessus): coaD (B1MDL6; by sequence model)
- Mycolicibacterium gilvum (strain PYR-GCK) (Mycobacterium gilvum (strain PYR-GCK)): coaD (A4TE51; by sequence model)
- Mycolicibacterium paratuberculosis (strain ATCC BAA-968 / K-10) (Mycobacterium paratuberculosis): coaD (Q73VL1; by sequence model)
- Mycolicibacterium smegmatis (strain ATCC 700084 / mc(2)155) (Mycobacterium smegmatis): coaD (A0QV16; by sequence model)
- Mycolicibacterium vanbaalenii (strain DSM 7251 / JCM 13017 / BCRC 16820 / KCTC 9966 / NRRL B-24157 / PYR-1) (Mycobacterium vanbaalenii): coaD (A1T732; by sequence model)
- Mycoplasma capricolum subsp. capricolum (strain California kid / ATCC 27343 / NCTC 10154): coaD (P45616; by sequence model)
- Mycoplasma mycoides subsp. mycoides SC (strain CCUG 32753 / NCTC 10114 / PG1): coaD (Q6MTX3; by sequence model)
- Mycoplasmopsis pulmonis (strain UAB CTIP) (Mycoplasma pulmonis): coaD (Q98RB3; by sequence model)
- Natranaerobius thermophilus (strain ATCC BAA-1301 / DSM 18059 / JW/NM-WN-LF): coaD (B2A2L7; by sequence model)
- Nautilia profundicola (strain ATCC BAA-1463 / DSM 18972 / AmH): coaD (B9L9C2; by sequence model)
- Neisseria gonorrhoeae (strain ATCC 700825 / FA 1090): coaD (Q5F551; by sequence model)
- Neisseria meningitidis serogroup A / serotype 4A (strain DSM 15465 / Z2491): coaD (P63816; by sequence model)
- Neisseria meningitidis serogroup B (strain ATCC BAA-335 / MC58): coaD (P63817; by sequence model)
- Neisseria meningitidis serogroup C (strain 053442): coaD (A9M0K2; by sequence model)
- Neisseria meningitidis serogroup C / serotype 2a (strain ATCC 700532 / DSM 15464 / FAM18): coaD (A1KW97; by sequence model)
- Nitratidesulfovibrio vulgaris (strain ATCC 29579 / DSM 644 / CCUG 34227 / NCIMB 8303 / VKM B-1760 / Hildenborough) (Desulfovibrio vulgaris): coaD (Q72BV2; by sequence model)
- Nitratidesulfovibrio vulgaris (strain DP4) (Desulfovibrio vulgaris): coaD (A1VDV0; by sequence model)
- Nitrobacter hamburgensis (strain DSM 10229 / NCIMB 13809 / X14): coaD (Q1QMG7; by sequence model)
- Nitrobacter winogradskyi (strain ATCC 25391 / DSM 10237 / CIP 104748 / NCIMB 11846 / Nb-255): coaD (Q3SRN1; by sequence model)
- Nitrosomonas europaea (strain ATCC 19718 / CIP 103999 / KCTC 2705 / NBRC 14298): coaD (Q820N3; by sequence model)
- Nitrosomonas eutropha (strain DSM 101675 / C91 / Nm57): coaD (Q0ADM4; by sequence model)
- Nitrosospira multiformis (strain ATCC 25196 / NCIMB 11849 / C 71): coaD (Q2Y5F0; by sequence model)
- Nocardia farcinica (strain IFM 10152): coaD (Q5YS03; by sequence model)
- Nocardioides sp. (strain ATCC BAA-499 / JS614): coaD (A1SLV0; by sequence model)
- Nostoc punctiforme (strain ATCC 29133 / PCC 73102): coaD (B2J6C6; by sequence model)
- Nostoc sp. (strain PCC 7120 / SAG 25.82 / UTEX 2576): coaD (Q8YN70; by sequence model)
- Oceanobacillus iheyensis (strain DSM 14371 / CIP 107618 / JCM 11309 / KCTC 3954 / HTE831): coaD (Q8ER64; by sequence model)
- Oenococcus oeni (strain ATCC BAA-331 / PSU-1): coaD (Q04EI9; by sequence model)
- Oleidesulfovibrio alaskensis (strain ATCC BAA-1058 / DSM 17464 / G20) (Desulfovibrio alaskensis): coaD (Q310R6; by sequence model)
- Opitutus terrae (strain DSM 11246 / JCM 15787 / PB90-1): coaD (B1ZWG7; by sequence model)
- Oryza sativa subsp. japonica (Rice): Os02g0134000 (B9F2L1); Os07g0179400 (Q6ZLC4)
- Paenarthrobacter aurescens (strain TC1): coaD (A1R7I7; by sequence model)
- Paraburkholderia phymatum (strain DSM 17167 / CIP 108236 / LMG 21445 / STM815) (Burkholderia phymatum): coaD (B2JCN4; by sequence model)
- Paraburkholderia phytofirmans (strain DSM 17436 / LMG 22146 / PsJN) (Burkholderia phytofirmans): coaD (B2SXG0; by sequence model)
- Paraburkholderia xenovorans (strain LB400): coaD (Q145X7; by sequence model)
- Paracoccus denitrificans (strain Pd 1222): coaD (A1BAJ6; by sequence model)
- Parafrankia sp. (strain EAN1pec): coaD (A8L588; by sequence model)
- Parasynechococcus marenigrum (strain WH8102): coaD (Q7U6T8; by sequence model)
- Parvibaculum lavamentivorans (strain DS-1 / DSM 13023 / NCIMB 13966): coaD (A7HXM4; by sequence model)
- Pasteurella multocida (strain Pm70): coaD (Q9CLD4; by sequence model)
- Pectobacterium atrosepticum (strain SCRI 1043 / ATCC BAA-672) (Erwinia carotovora subsp. atroseptica): coaD (Q6DAV2; by sequence model)
- Pectobacterium carotovorum subsp. carotovorum (strain PC1): coaD (C6DIB6; by sequence model)
- Pediococcus pentosaceus (strain ATCC 25745 / CCUG 21536 / LMG 10740 / 183-1w): coaD (Q03F16; by sequence model)
- Pelagibacter ubique (strain HTCC1062): coaD (Q4FLZ4; by sequence model)
- Pelodictyon phaeoclathratiforme (strain DSM 5477 / BU-1): coaD (B4SGQ2; by sequence model)
- Petrotoga mobilis (strain DSM 10674 / SJ95): coaD (A9BIS4; by sequence model)
- Phocaeicola vulgatus (strain ATCC 8482 / DSM 1447 / JCM 5826 / CCUG 4940 / NBRC 14291 / NCTC 11154) (Bacteroides vulgatus): coaD (A6KZR2; by sequence model)
- Photobacterium damsela subsp. piscicida (Pasteurella piscicida): coaD (Q8VW75; by sequence model)
- Photobacterium profundum (strain SS9): coaD (Q6LVM8; by sequence model)
- Photorhabdus laumondii subsp. laumondii (strain DSM 15139 / CIP 105565 / TT01) (Photorhabdus luminescens subsp. laumondii): coaD (Q7MY37; by sequence model)
- Picosynechococcus sp. (strain ATCC 27264 / PCC 7002 / PR-6) (Agmenellum quadruplicatum): coaD (B1XNE8; by sequence model)
- Polynucleobacter asymbioticus (strain DSM 18221 / CIP 109841 / QLW-P1DMWA-1) (Polynucleobacter necessarius subsp. asymbioticus): coaD (A4T072; by sequence model)
- Polynucleobacter necessarius subsp. necessarius (strain STIR1): coaD (B1XS68; by sequence model)
- Porphyromonas gingivalis (strain ATCC 33277 / DSM 20709 / CIP 103683 / JCM 12257 / NCTC 11834 / 2561): coaD (B2RL67; by sequence model)
- Porphyromonas gingivalis (strain ATCC BAA-308 / W83): coaD (Q7MX47; by sequence model)
- Prochlorococcus marinus (strain AS9601): coaD (A2BR50; by sequence model)
- Prochlorococcus marinus (strain MIT 9211): coaD (A9BAE9; by sequence model)
- Prochlorococcus marinus (strain MIT 9215): coaD (A8G4U2; by sequence model)
- Prochlorococcus marinus (strain MIT 9301): coaD (A3PCX3; by sequence model)
- Prochlorococcus marinus (strain MIT 9303): coaD (A2C9T2; by sequence model)
- Prochlorococcus marinus (strain MIT 9312): coaD (Q31AW9; by sequence model)
- Prochlorococcus marinus (strain MIT 9313): coaD (Q7V7L9; by sequence model)
- Prochlorococcus marinus (strain MIT 9515): coaD (A2BWL2; by sequence model)
- Prochlorococcus marinus (strain NATL1A): coaD (A2C247; by sequence model)
- Prochlorococcus marinus (strain NATL2A): coaD (Q46L10; by sequence model)
- Prochlorococcus marinus (strain SARG / CCMP1375 / SS120): coaD (Q7VBZ0; by sequence model)
- Prochlorococcus marinus subsp. pastoris (strain CCMP1986 / NIES-2087 / MED4): coaD (Q7V1I7; by sequence model)
- Prosthecochloris aestuarii (strain DSM 271 / SK 413): coaD (B4S8K5; by sequence model)
- Proteus mirabilis: coaD (Q8RSX4; by sequence model)
- Proteus mirabilis (strain HI4320): coaD (B4F0X7; by sequence model)
- Pseudarthrobacter chlorophenolicus (strain ATCC 700700 / DSM 12829 / CIP 107037 / JCM 12360 / KCTC 9906 / NCIMB 13794 / A6) (Arthrobacter chlorophenolicus): coaD (B8HAB6; by sequence model)
- Pseudoalteromonas atlantica (strain T6c / ATCC BAA-1087): coaD (Q15ZV3; by sequence model)
- Pseudoalteromonas translucida (strain TAC 125): coaD (Q3IHU4; by sequence model)
- Pseudomonas aeruginosa (strain ATCC 15692 / DSM 22644 / CIP 104116 / JCM 14847 / LMG 12228 / 1C / PRS 101 / PAO1): coaD (Q9I6D1; by sequence model)
- Pseudomonas aeruginosa (strain LESB58): coaD (B7V2S6; by sequence model)
- Pseudomonas aeruginosa (strain UCBPP-PA14): coaD (Q02U51; by sequence model)
- Pseudomonas entomophila (strain DSM 28517 / CCUG 61470 / CECT 7985 / L48): coaD (Q1IGF0; by sequence model)
- Pseudomonas fluorescens (strain ATCC BAA-477 / NRRL B-23932 / Pf-5): coaD (Q4K4A7; by sequence model)
- Pseudomonas fluorescens (strain Pf0-1): coaD (Q3K569; by sequence model)
- Pseudomonas fluorescens (strain SBW25): coaD (C3K3N4; by sequence model)
- Pseudomonas putida (strain ATCC 47054 / DSM 6125 / CFBP 8728 / NCIMB 11950 / KT2440): coaD (Q88CQ7; by sequence model)
- Pseudomonas putida (strain ATCC 700007 / DSM 6899 / JCM 31910 / BCRC 17059 / LMG 24140 / F1): coaD (A5WAF7; by sequence model)
- Pseudomonas putida (strain GB-1): coaD (B0KN77; by sequence model)
- Pseudomonas putida (strain W619): coaD (B1J2E9; by sequence model)
- Pseudomonas syringae pv. syringae (strain B728a): coaD (Q4ZM37; by sequence model)
- Pseudomonas syringae pv. tomato (strain ATCC BAA-871 / DC3000): coaD (Q88AH3; by sequence model)
- Pseudothermotoga lettingae (strain ATCC BAA-301 / DSM 14385 / NBRC 107922 / TMO) (Thermotoga lettingae): coaD (A8F4E1; by sequence model)
- Psychromonas ingrahamii (strain DSM 17664 / CCUG 51855 / 37): coaD (A1SR02; by sequence model)
- Pyrobaculum aerophilum (strain ATCC 51768 / DSM 7523 / JCM 9630 / CIP 104966 / NBRC 100827 / IM2): coaD (Q8ZY96; by sequence model)
- Pyrococcus abyssi (strain GE5 / Orsay): coaD (Q9UYT0; by sequence model)
- Pyrococcus furiosus (strain ATCC 43587 / DSM 3638 / JCM 8422 / Vc1): coaD (Q8U1X0; by sequence model)
- Pyrococcus horikoshii (strain ATCC 700860 / DSM 12428 / JCM 9974 / NBRC 100139 / OT-3): coaD (O58358; by sequence model)
- Ralstonia nicotianae (strain ATCC BAA-1114 / GMI1000) (Ralstonia solanacearum): coaD (Q8Y2E6; by sequence model)
- Ralstonia pickettii (strain 12J): coaD (B2UER1; by sequence model)
- Renibacterium salmoninarum (strain ATCC 33209 / DSM 20767 / JCM 11484 / NBRC 15589 / NCIMB 2235): coaD (A9WMZ3; by sequence model)
- Rhizobium etli (strain ATCC 51251 / DSM 11541 / JCM 21823 / NBRC 15573 / CFN 42): coaD (Q2K8D9; by sequence model)
- Rhizobium etli (strain CIAT 652): coaD (B3PZQ8; by sequence model)
- Rhizobium johnstonii (strain DSM 114642 / LMG 32736 / 3841) (Rhizobium leguminosarum bv. viciae): coaD (Q1MGM6; by sequence model)
- Rhizobium leguminosarum bv. trifolii (strain WSM2304): coaD (B5ZPR5; by sequence model)
- Rhizobium meliloti (strain 1021) (Ensifer meliloti) (Sinorhizobium meliloti): coaD (Q92PY8; by sequence model)
- Rhizobium rhizogenes (strain K84 / ATCC BAA-868) (Agrobacterium radiobacter): coaD (B9JFA5; by sequence model)
- Rhizorhabdus wittichii (strain DSM 6014 / CCUG 31198 / JCM 15750 / NBRC 105917 / EY 4224 / RW1) (Sphingomonas wittichii): coaD (A5V280; by sequence model)
- Rhodococcus erythropolis (strain PR4 / NBRC 100887): coaD (C0ZXQ0; by sequence model)
- Rhodococcus jostii (strain RHA1): coaD (Q0S2E4; by sequence model)
- Rhodococcus opacus (strain B4): coaD (C1B2Q0; by sequence model)
- Rhodopirellula baltica (strain DSM 10527 / NCIMB 13988 / SH1): coaD (Q7UKG6; by sequence model)
- Rhodopseudomonas palustris (strain ATCC BAA-98 / CGA009): coaD (Q6N6L4; by sequence model)
- Rhodopseudomonas palustris (strain BisA53): coaD (Q07MY1; by sequence model)
- Rhodopseudomonas palustris (strain BisB18): coaD (Q214P8; by sequence model)
- Rhodopseudomonas palustris (strain BisB5): coaD (Q137B2; by sequence model)
- Rhodopseudomonas palustris (strain HaA2): coaD (Q2IW34; by sequence model)
- Rhodopseudomonas palustris (strain TIE-1): coaD (B3QIM6; by sequence model)
- Rhodospirillum centenum (strain ATCC 51521 / SW): coaD (B6ISP7; by sequence model)
- Rhodospirillum rubrum (strain ATCC 11170 / ATH 1.1.1 / DSM 467 / LMG 4362 / NCIMB 8255 / S1): coaD (Q2RTK2; by sequence model)
- Roseiflexus castenholzii (strain DSM 13941 / HLO8): coaD (A7NK79; by sequence model)
- Roseiflexus sp. (strain RS-1): coaD (A5UWI3; by sequence model)
- Roseobacter denitrificans (strain ATCC 33942 / OCh 114) (Erythrobacter sp. (strain OCh 114)) (Roseobacter denitrificans): coaD (Q164T8; by sequence model)
- Rubrobacter xylanophilus (strain DSM 9941 / JCM 11954 / NBRC 16129 / PRD-1): coaD (Q1AW92; by sequence model)
- Ruegeria pomeroyi (strain ATCC 700808 / DSM 15171 / DSS-3) (Silicibacter pomeroyi): coaD (Q5LRC9; by sequence model)
- Ruegeria sp. (strain TM1040) (Silicibacter sp.): coaD (Q1GHM4; by sequence model)
- Ruminiclostridium cellulolyticum (strain ATCC 35319 / DSM 5812 / JCM 6584 / H10) (Clostridium cellulolyticum): coaD (B8I385; by sequence model)
- Saccharomyces cerevisiae (strain ATCC 204508 / S288c) (Baker's yeast): CAB4 (P53332)
- Salinispora tropica (strain ATCC BAA-916 / DSM 44818 / JCM 13857 / NBRC 105044 / CNB-440): coaD (A4X4F2; by sequence model)
- Salmonella agona (strain SL483): coaD (B5EXD9; by sequence model)
- Salmonella arizonae (strain ATCC BAA-731 / CDC346-86 / RSK2980): coaD (A9MKP0; by sequence model)
- Salmonella choleraesuis (strain SC-B67): coaD (Q57IA8; by sequence model)
- Salmonella dublin (strain CT_02021853): coaD (B5FM58; by sequence model)
- Salmonella enteritidis PT4 (strain P125109): coaD (B5R5F8; by sequence model)
- Salmonella gallinarum (strain 287/91 / NCTC 13346): coaD (B5RGF3; by sequence model)
- Salmonella heidelberg (strain SL476): coaD (B4T9B9; by sequence model)
- Salmonella newport (strain SL254): coaD (B4SXD6; by sequence model)
- Salmonella paratyphi A (strain AKU_12601): coaD (B5BI08; by sequence model)
- Salmonella paratyphi A (strain ATCC 9150 / SARB42): coaD (Q5PC10; by sequence model)
- Salmonella paratyphi B (strain ATCC BAA-1250 / SPB7): coaD (A9MVM9; by sequence model)
- Salmonella paratyphi C (strain RKS4594): coaD (C0Q1W7; by sequence model)
- Salmonella schwarzengrund (strain CVM19633): coaD (B4TZX6; by sequence model)
- Salmonella typhi: coaD (Q8Z2H1; by sequence model)
- Salmonella typhimurium (strain LT2 / SGSC1412 / ATCC 700720): coaD (Q8ZL48; by sequence model)
- Serratia marcescens: coaD (Q9X980; by sequence model)
- Serratia proteamaculans (strain 568): coaD (A8GLE1; by sequence model)
- Shewanella baltica (strain OS155 / ATCC BAA-1091): coaD (A3CYP1; by sequence model)
- Shewanella baltica (strain OS185): coaD (A6WUF6; by sequence model)
- Shewanella baltica (strain OS195): coaD (A9KWX0; by sequence model)
- Shewanella baltica (strain OS223): coaD (B8EDR6; by sequence model)
- Shewanella denitrificans (strain OS217 / ATCC BAA-1090 / DSM 15013): coaD (Q12SS1; by sequence model)
- Shewanella frigidimarina (strain NCIMB 400): coaD (Q07W63; by sequence model)
- Shewanella halifaxensis (strain HAW-EB4): coaD (B0TMZ9; by sequence model)
- Shewanella loihica (strain ATCC BAA-1088 / PV-4): coaD (A3QJB0; by sequence model)
- Shewanella oneidensis (strain ATCC 700550 / JCM 31522 / CIP 106686 / LMG 19005 / NCIMB 14063 / MR-1): coaD (Q8E8I0; by sequence model)
- Shewanella pealeana (strain ATCC 700345 / ANG-SQ1): coaD (A8HA30; by sequence model)
- Shewanella piezotolerans (strain WP3 / JCM 13877): coaD (B8CVD4; by sequence model)
- Shewanella putrefaciens (strain CN-32 / ATCC BAA-453): coaD (A4YCB1; by sequence model)
- Shewanella sediminis (strain HAW-EB3): coaD (A8FPF5; by sequence model)
- Shewanella sp. (strain ANA-3): coaD (A0L2N9; by sequence model)
- Shewanella sp. (strain MR-4): coaD (Q0HDB6; by sequence model)
- Shewanella sp. (strain MR-7): coaD (Q0HPJ5; by sequence model)
- Shewanella sp. (strain W3-18-1): coaD (A1RE18; by sequence model)
- Shewanella woodyi (strain ATCC 51908 / MS32): coaD (B1KL36; by sequence model)
- Shigella boydii serotype 18 (strain CDC 3083-94 / BS512): coaD (B2TTU8; by sequence model)
- Shigella boydii serotype 4 (strain Sb227): coaD (Q31UZ2; by sequence model)
- Shigella dysenteriae serotype 1 (strain Sd197): coaD (Q329M3; by sequence model)
- Shigella flexneri: coaD (P0A6I8; by sequence model)
- Shigella flexneri serotype 5b (strain 8401): coaD (Q0SYG2; by sequence model)
- Shigella sonnei (strain Ss046): coaD (Q3YVZ6; by sequence model)
- Shouchella clausii (strain KSM-K16) (Alkalihalobacillus clausii): coaD (Q5WFE8; by sequence model)
- Sinorhizobium fredii (strain NBRC 101917 / NGR234): coaD (C3MD28; by sequence model)
- Sodalis glossinidius (strain morsitans): coaD (Q2NQU5; by sequence model)
- Solidesulfovibrio magneticus (strain ATCC 700980 / DSM 13731 / RS-1) (Desulfovibrio magneticus): coaD (C4XSE1; by sequence model)
- Sphingopyxis alaskensis (strain DSM 13593 / LMG 18877 / RB2256) (Sphingomonas alaskensis): coaD (Q1GR20; by sequence model)
- Staphylococcus aureus (strain COL): coaD (Q5HGV9; by sequence model)
- Staphylococcus aureus (strain JH1): coaD (A6U0U2; by sequence model)
- Staphylococcus aureus (strain JH9): coaD (A5IS11; by sequence model)
- Staphylococcus aureus (strain MRSA252): coaD (Q6GHW1; by sequence model)
- Staphylococcus aureus (strain MSSA476): coaD (Q6GA90; by sequence model)
- Staphylococcus aureus (strain Mu3 / ATCC 700698): coaD (A7X140; by sequence model)
- Staphylococcus aureus (strain Mu50 / ATCC 700699): coaD (P63818; by sequence model)
- Staphylococcus aureus (strain N315): coaD (P63819; by sequence model)
- Staphylococcus aureus (strain NCTC 8325 / PS 47): coaD (Q2FZF5; by sequence model)
- Staphylococcus aureus (strain Newman): coaD (A6QFX8; by sequence model)
- Staphylococcus aureus (strain USA300 / TCH1516): coaD (A8Z1Q8; by sequence model)
- Staphylococcus aureus (strain USA300): coaD (Q2FHV6; by sequence model)
- Staphylococcus aureus (strain bovine RF122 / ET3-1): coaD (Q2YXA0; by sequence model)
- Staphylococcus carnosus (strain TM300): coaD (B9DPV4; by sequence model)
- Staphylococcus epidermidis (strain ATCC 12228 / FDA PCI 1200): coaD (Q8CSZ5; by sequence model)
- Staphylococcus epidermidis (strain ATCC 35984 / DSM 28319 / BCRC 17069 / CCUG 31568 / BM 3577 / RP62A): coaD (Q5HQ42; by sequence model)
- Staphylococcus haemolyticus (strain JCSC1435): coaD (Q4L5D8; by sequence model)
- Staphylococcus saprophyticus subsp. saprophyticus (strain ATCC 15305 / DSM 20229 / NCIMB 8711 / NCTC 7292 / S-41): coaD (Q49WP9; by sequence model)
- Stenotrophomonas maltophilia (strain K279a): coaD (B2FLW4; by sequence model)
- Stenotrophomonas maltophilia (strain R551-3): coaD (B4SS16; by sequence model)
- Streptococcus agalactiae serotype III (strain NEM316): coaD (Q8E6R1; by sequence model)
- Streptococcus agalactiae serotype Ia (strain ATCC 27591 / A909 / CDC SS700): coaD (Q3K2R6; by sequence model)
- Streptococcus agalactiae serotype V (strain ATCC BAA-611 / 2603 V/R): coaD (Q8E1A6; by sequence model)
- Streptococcus equi subsp. equi (strain 4047): coaD (C0MBZ1; by sequence model)
- Streptococcus equi subsp. zooepidemicus (strain H70): coaD (C0MD70; by sequence model)
- Streptococcus equi subsp. zooepidemicus (strain MGCS10565): coaD (B4U1S8; by sequence model)
- Streptococcus gordonii (strain Challis / ATCC 35105 / BCRC 15272 / CH1 / DL1 / V288): coaD (A8AVZ4; by sequence model)
- Streptococcus mutans serotype c (strain ATCC 700610 / UA159): coaD (Q8DVH2; by sequence model)
- Streptococcus pneumoniae (strain 70585): coaD (C1CA14; by sequence model)
- Streptococcus pneumoniae (strain ATCC 700669 / Spain 23F-1): coaD (B8ZNX4; by sequence model)
- Streptococcus pneumoniae (strain CGSP14): coaD (B2IM47; by sequence model)
- Streptococcus pneumoniae (strain Hungary19A-6): coaD (B1I8S2; by sequence model)
- Streptococcus pneumoniae (strain JJA): coaD (C1CGQ1; by sequence model)
- Streptococcus pneumoniae (strain P1031): coaD (C1CMR5; by sequence model)
- Streptococcus pneumoniae (strain Taiwan19F-14): coaD (C1CTM3; by sequence model)
- Streptococcus pneumoniae serotype 19F (strain G54): coaD (B5E2G0; by sequence model)
- Streptococcus pneumoniae serotype 2 (strain D39 / NCTC 7466): coaD (Q04IK0; by sequence model)
- Streptococcus pneumoniae serotype 4 (strain ATCC BAA-334 / TIGR4): coaD (Q97NQ2; by sequence model)
- Streptococcus pyogenes serotype M1: coaD (P63821; by sequence model)
- Streptococcus pyogenes serotype M12 (strain MGAS2096): coaD (Q1JAS0; by sequence model)
- Streptococcus pyogenes serotype M12 (strain MGAS9429): coaD (Q1JKX1; by sequence model)
- Streptococcus pyogenes serotype M18 (strain MGAS8232): coaD (P63823; by sequence model)
- Streptococcus pyogenes serotype M2 (strain MGAS10270): coaD (Q1JFZ7; by sequence model)
- Streptococcus pyogenes serotype M28 (strain MGAS6180): coaD (Q48SJ5; by sequence model)
- Streptococcus pyogenes serotype M3 (strain ATCC BAA-595 / MGAS315): coaD (P0DA42; by sequence model)
- Streptococcus pyogenes serotype M3 (strain SSI-1): coaD (P0DA43; by sequence model)
- Streptococcus pyogenes serotype M4 (strain MGAS10750): coaD (Q1J5R2; by sequence model)
- Streptococcus pyogenes serotype M49 (strain NZ131): coaD (B5XMB5; by sequence model)
- Streptococcus pyogenes serotype M5 (strain Manfredo): coaD (A2RDJ7; by sequence model)
- Streptococcus pyogenes serotype M6 (strain ATCC BAA-946 / MGAS10394): coaD (Q5XAZ0; by sequence model)
- Streptococcus sanguinis (strain SK36): coaD (A3CLL0; by sequence model)
- Streptococcus suis (strain 05ZYH33): coaD (A4VX07; by sequence model)
- Streptococcus suis (strain 98HAH33): coaD (A4W3A8; by sequence model)
- Streptococcus uberis (strain ATCC BAA-854 / 0140J): coaD (B9DUX7; by sequence model)
- Streptomyces avermitilis (strain ATCC 31267 / DSM 46492 / JCM 5070 / NBRC 14893 / NCIMB 12804 / NRRL 8165 / MA-4680): coaD (Q82JT5; by sequence model)
- Streptomyces coelicolor (strain ATCC BAA-471 / A3(2) / M145): coaD (Q9ZBR1; by sequence model)
- Streptomyces griseus subsp. griseus (strain JCM 4626 / CBS 651.72 / NBRC 13350 / KCC S-0626 / ISP 5235): coaD (B1VYY6; by sequence model)
- Symbiobacterium thermophilum (strain DSM 24528 / JCM 14929 / IAM 14863 / T): coaD (Q67PG9; by sequence model)
- Synechococcus elongatus (strain ATCC 33912 / PCC 7942 / FACHB-805) (Anacystis nidulans R2): coaD (Q55235; by sequence model)
- Synechococcus sp. (strain ATCC 27144 / PCC 6301 / SAUG 1402/1) (Anacystis nidulans): coaD (Q5N092; by sequence model)
- Synechococcus sp. (strain CC9311): coaD (Q0IAF3; by sequence model)
- Synechococcus sp. (strain CC9605): coaD (Q3AJW3; by sequence model)
- Synechococcus sp. (strain CC9902): coaD (Q3AXV0; by sequence model)
- Synechococcus sp. (strain JA-2-3B'a(2-13)) (Cyanobacteria bacterium Yellowstone B-Prime): coaD (Q2JJM6; by sequence model)
- Synechococcus sp. (strain JA-3-3Ab) (Cyanobacteria bacterium Yellowstone A-Prime): coaD (Q2JRG2; by sequence model)
- Synechococcus sp. (strain RCC307): coaD (A5GT90; by sequence model)
- Synechococcus sp. (strain WH7803): coaD (A5GL79; by sequence model)
- Synechocystis sp. (strain ATCC 27184 / PCC 6803 / Kazusa): coaD (Q55435; by sequence model)
- Syntrophomonas wolfei subsp. wolfei (strain DSM 2245B / Goettingen): coaD (Q0AZ31; by sequence model)
- Syntrophotalea carbinolica (strain DSM 2380 / NBRC 103641 / GraBd1) (Pelobacter carbinolicus): coaD (Q3A423; by sequence model)
- Syntrophus aciditrophicus (strain SB): coaD (Q2LTS1; by sequence model)
- Teredinibacter turnerae (strain ATCC 39867 / T7901): coaD (C5BLM4; by sequence model)
- Thermoanaerobacter pseudethanolicus (strain ATCC 33223 / 39E) (Clostridium thermohydrosulfuricum): coaD (B0K9Z1; by sequence model)
- Thermoanaerobacter sp. (strain X514): coaD (B0K1X4; by sequence model)
- Thermobifida fusca (strain YX): coaD (Q47S81; by sequence model)
- Thermococcus gammatolerans (strain DSM 15229 / JCM 11827 / EJ3): coaD (C5A3G3; by sequence model)
- Thermococcus kodakarensis (strain ATCC BAA-918 / JCM 12380 / KOD1) (Pyrococcus kodakaraensis (strain KOD1)): coaD (Q5JHE8; by sequence model)
- Thermodesulfovibrio yellowstonii (strain ATCC 51303 / DSM 11347 / YP87): coaD (B5YK79; by sequence model)
- Thermomicrobium roseum (strain ATCC 27502 / DSM 5159 / P-2): coaD (B9L2B5; by sequence model)
- Thermoplasma acidophilum (strain ATCC 25905 / DSM 1728 / JCM 9062 / NBRC 15155 / AMRC-C165): coaD (Q9HIY2)
- Thermoplasma volcanium (strain ATCC 51530 / DSM 4299 / JCM 9571 / NBRC 15438 / GSS1): coaD (Q97BQ0)
- Thermosipho melanesiensis (strain DSM 12029 / CIP 104789 / BI429): coaD (A6LKD2; by sequence model)
- Thermosynechococcus vestitus (strain NIES-2133 / IAM M-273 / BP-1): coaD (Q8DJQ7; by sequence model)
- Thermotoga maritima (strain ATCC 43589 / DSM 3109 / JCM 10099 / NBRC 100826 / MSB8): coaD (Q9WZK0; by sequence model)
- Thermotoga neapolitana (strain ATCC 49049 / DSM 4359 / NBRC 107923 / NS-E): coaD (B9KAN6; by sequence model)
- Thermotoga petrophila (strain ATCC BAA-488 / DSM 13995 / JCM 10881 / RKU-1): coaD (A5IJ44; by sequence model)
- Thermotoga sp. (strain RQ2): coaD (B1L7W5; by sequence model)
- Thermus thermophilus (strain ATCC 27634 / DSM 579 / HB8): coaD (Q5SJS9; by sequence model)
- Thermus thermophilus (strain ATCC BAA-163 / DSM 7039 / HB27): coaD (Q72K87; by sequence model)
- Thioalkalivibrio sulfidiphilus (strain HL-EbGR7): coaD (B8GUN6; by sequence model)
- Thiobacillus denitrificans (strain ATCC 25259 / T1): coaD (Q3SLS2; by sequence model)
- Tolumonas auensis (strain DSM 9187 / NBRC 110442 / TA 4): coaD (C4L7W3; by sequence model)
- Treponema denticola (strain ATCC 35405 / DSM 14222 / CIP 103919 / JCM 8153 / KCTC 15104): coaD (Q73MY1; by sequence model)
- Treponema pallidum (strain DSM 117211 / Nichols): coaD (O83307; by sequence model)
- Treponema pallidum subsp. pallidum (strain SS14): coaD (B2S2N1; by sequence model)
- Trichodesmium erythraeum (strain IMS101): coaD (Q115H2; by sequence model)
- Tropheryma whipplei (strain TW08/27) (Whipple's bacillus): coaD (Q83I84; by sequence model)
- Tropheryma whipplei (strain Twist) (Whipple's bacillus): coaD (Q83FX9; by sequence model)
- Vesicomyosocius okutanii subsp. Calyptogena okutanii (strain HA): coaD (A5CX55; by sequence model)
- Vibrio atlanticus (strain LGP32) (Vibrio splendidus (strain Mel32)): coaD (B7VHL5; by sequence model)
- Vibrio campbellii (strain ATCC BAA-1116): coaD (A7MSN5; by sequence model)
- Vibrio cholerae serotype O1 (strain ATCC 39315 / El Tor Inaba N16961): coaD (Q9KVC4; by sequence model)
- Vibrio cholerae serotype O1 (strain ATCC 39541 / Classical Ogawa 395 / O395): coaD (A5F408; by sequence model)
- Vibrio cholerae serotype O1 (strain M66-2): coaD (C3LQI4; by sequence model)
- Vibrio parahaemolyticus serotype O3:K6 (strain RIMD 2210633): coaD (Q87T80; by sequence model)
- Vibrio vulnificus (strain CMCP6): coaD (Q8DDY6; by sequence model)
- Vibrio vulnificus (strain YJ016): coaD (Q7MPS0; by sequence model)
- Wigglesworthia glossinidia brevipalpis: coaD (Q8D2R5; by sequence model)
- Wolbachia pipientis subsp. Culex pipiens (strain wPip): coaD (B3CMX3; by sequence model)
- Wolbachia pipientis wMel: coaD (Q73HM7; by sequence model)
- Wolbachia sp. subsp. Brugia malayi (strain TRS): coaD (Q5GRI5; by sequence model)
- Wolbachia sp. subsp. Drosophila simulans (strain wRi): coaD (C0R2K8; by sequence model)
- Wolinella succinogenes (strain ATCC 29543 / DSM 1740 / CCUG 13145 / JCM 31913 / LMG 7466 / NCTC 11488 / FDC 602W) (Vibrio succinogenes): coaD (Q7M9X2; by sequence model)
- Xanthomonas campestris pv. campestris (strain 8004): coaD (Q4UVY5; by sequence model)
- Xanthomonas campestris pv. campestris (strain ATCC 33913 / DSM 3586 / NCPPB 528 / LMG 568 / P 25): coaD (Q8P857; by sequence model)
- Xanthomonas campestris pv. campestris (strain B100): coaD (B0RRP8; by sequence model)
- Xanthomonas citri pv. citri (strain 306): coaD (Q8PJK5; by sequence model)
- Xanthomonas euvesicatoria pv. vesicatoria (strain 85-10) (Xanthomonas campestris pv. vesicatoria): coaD (Q3BS23; by sequence model)
- Xanthomonas oryzae pv. oryzae (strain KACC10331 / KXO85): coaD (Q5GZV9; by sequence model)
- Xanthomonas oryzae pv. oryzae (strain MAFF 311018): coaD (Q2P2V0; by sequence model)
- Xanthomonas oryzae pv. oryzae (strain PXO99A): coaD (B2SIL3; by sequence model)
- Xylella fastidiosa (strain 9a5c): coaD (Q9PEP8; by sequence model)
- Xylella fastidiosa (strain M12): coaD (B0U1Z4; by sequence model)
- Xylella fastidiosa (strain M23): coaD (B2I7J1; by sequence model)
- Xylella fastidiosa (strain Temecula1 / ATCC 700964): coaD (Q87EM8; by sequence model)
- Yersinia enterocolitica serotype O:8 / biotype 1B (strain NCTC 13174 / 8081): coaD (A1JHR9; by sequence model)
- Yersinia pestis: coaD (Q8ZJN9; by sequence model)
- Yersinia pestis (strain Pestoides F): coaD (A4TSD3; by sequence model)
- Yersinia pestis bv. Antiqua (strain Angola): coaD (A9R678; by sequence model)
- Yersinia pestis bv. Antiqua (strain Antiqua): coaD (Q1C271; by sequence model)
- Yersinia pestis bv. Antiqua (strain Nepal516): coaD (Q1CD06; by sequence model)
- Yersinia pseudotuberculosis serotype I (strain IP32953): coaD (Q66GD2; by sequence model)
- Yersinia pseudotuberculosis serotype IB (strain PB1/+): coaD (B2JYN7; by sequence model)
- Yersinia pseudotuberculosis serotype O:1b (strain IP 31758): coaD (A7FCT8; by sequence model)
- Yersinia pseudotuberculosis serotype O:3 (strain YPIII): coaD (B1JQW9; by sequence model)
- Zymomonas mobilis subsp. mobilis (strain ATCC 31821 / ZM4 / CP4): coaD (Q9RME4; by sequence model)

Literature: PMID:31337720, PMID:10329792, PMID:10480925, PMID:8389542, PMID:13107738, PMID:13163064

Enzyme classification: EC 2.7.7.3, pantetheine-phosphate adenylyltransferase
Gene Ontology function: GO:0004595 pantetheine-phosphate adenylyltransferase activity
Cross-references: EcoCyc PANTEPADENYLYLTRAN-RXN; MetaCyc PANTEPADENYLYLTRAN-RXN; Reactome R-HSA-196754.4; KEGG R03035
Rhea entry RHEA:19801. (part 2 of 2)
